MNXR107098: protocatechuate,NADPH:oxygen oxidoreductase (1-hydroxylating, decarboxylating)

Reaction: 3,4-dihydroxybenzoate (MNXM1137687) + 2 H(+) (MNXM1) + O2 (MNXM735438) + NADPH (MNXM738702) = CO2 (MNXM13) + NADP(+) (MNXM5) + benzene-1,2,4-triol (MNXM722) + H2O (WATER)
Mass and charge balanced.
EC numbers: 1.13.11.-; 1.14.13.64 (4-hydroxybenzoate 1-hydroxylase)

The same reaction in each source database:
- KEGG R01630 (protocatechuate,NADPH:oxygen oxidoreductase (1-hydroxylating, decarboxylating)): 3,4-Dihydroxybenzoate + Oxygen + NADPH + H+ <=> Benzene-1,2,4-triol + CO2 + NADP+ + H2O
- Rhea 30039: 3,4-dihydroxybenzoate + NADPH + O2 + 2 H(+) = benzene-1,2,4-triol + CO2 + NADP(+) + H2O
- ModelSEED rxn01191 (protocatechuate,NADPH:oxygen oxidoreductase (1-hydroxylating, decarboxylating); R01630): NADPH + O2 + 2 H+ + Protocatechuate = H2O + NADP + CO2 + Hydroxyquinol
